Reaction: 6-hydroxy-fluvastatin [side 1] = 6-hydroxy-fluvastatin [side 2]
Mass and charge balanced. Transport between compartments.

The same reaction in each source database:
- BiGG: 6-hydroxy-fluvastatin [endoplasmic reticulum] = 6-hydroxy-fluvastatin [cytosol]
- BiGG: 6-hydroxy-fluvastatin [model boundary] = 6-hydroxy-fluvastatin [extracellular]

Names: Exchnage reaction for 6-hydroxy-fluvastatin in bile

Source identifiers: BiGG 6OHFVSitr, BiGG EX_6ohfvs_e
MetaNetX MNXR156413
